MNXR114141: very-long-chain-(3R)-3-hydroxyacyl-CoA:NADP+ oxidoreductase

Reaction: a very-long-chain 3-oxoacyl-CoA (MNXM148558) + NADPH (MNXM738702) = Very-long-chain (3R)-3-hydroxyacyl-CoA (MNXM163603) + NADP(+) (MNXM5)
Not balanced or not checked.
Compounds:
- a very-long-chain 3-oxoacyl-CoA (MNXM148558; chebi:90725), C24H33N7O18P3S*, charge -4, SMILES [*]C(=O)CC(=O)SCCNC(=O)CCNC(=O)[C@H](O)C(C)(C)COP(=O)([O-])OP(=O)([O-])OC[C@H]1O[C@@H](N2C=NC3=C2N=CN=C3N)[C@H](O)[C@@H]1OP(=O)([O-])[O-]
- NADPH (MNXM738702; chebi:57783), C21H26N7O17P3, charge -4, SMILES NC(=O)C1=CN([C@@H]2O[C@H](COP(=O)([O-])OP(=O)([O-])OC[C@H]3O[C@@H](N4C=NC5=C4N=CN=C5N)[C@H](OP(=O)([O-])[O-])[C@@H]3O)[C@@H](O)[C@H]2O)C=CC1
- Very-long-chain (3R)-3-hydroxyacyl-CoA (MNXM163603; keggC:C20878), C26H43N7O18P3S*, charge 0, SMILES [*]CC[C@@H](O)CC(=O)SCCNC(=O)CCNC(=O)[C@H](O)C(C)(C)COP(=O)(O)OP(=O)(O)OC[C@H]1O[C@@H](N2C=NC3=C2N=CN=C3N)[C@H](O)[C@@H]1OP(=O)(O)O
- NADP(+) (MNXM5; chebi:58349), C21H25N7O17P3, charge -3, SMILES NC(=O)C1=CC=C[N+]([C@@H]2O[C@H](COP(=O)([O-])OP(=O)([O-])OC[C@H]3O[C@@H](N4C=NC5=C4N=CN=C5N)[C@H](OP(=O)([O-])[O-])[C@@H]3O)[C@@H](O)[C@H]2O)=C1
EC numbers: 1.1.1.330 (very-long-chain 3-oxoacyl-CoA reductase)

The same reaction in each source database:
- KEGG R10826 (very-long-chain-(3R)-3-hydroxyacyl-CoA:NADP+ oxidoreductase): Very-long-chain (3R)-3-hydroxyacyl-CoA + NADP+ <=> Very-long-chain 3-oxoacyl-CoA + NADPH + H+
